Reaction: Tryptophanyl-Threonyl-Tyrosine (MNXM744951) [side 1] = Tryptophanyl-Threonyl-Tyrosine (MNXM744951) [side 2]
Mass and charge balanced. Transport between compartments.
Compounds:
- Tryptophanyl-Threonyl-Tyrosine (MNXM744951; biggM:trpthrtyr), C24H28N4O6, charge 0, SMILES C[C@@H](O)[C@H](NC(=O)[C@H](N)CC1=CNC2=C1C=CC=C2)C(=O)N[C@H](CC1=CC=C(O)C=C1)C(=O)O

The same reaction in each source database:
- BiGG: Tryptophanyl-Threonyl-Tyrosine [model boundary] = Tryptophanyl-Threonyl-Tyrosine [extracellular]

Names: Exchange of TrpThrtyr

Source identifiers: BiGG EX_trpthrtyr_e
MetaNetX MNXR157190
